Possible Homo sapiens genes, matched automatically to the figure's text: EGF, HDAC2, NDUFA13, MTOR, PTEN

Caption: Schematic representation of the role of HDAC2 in HCC. Treatment with EGF increases CK2α expression and phosphorylation of mTOR and AKT, inducing expression of HDAC2 in HCC. In addition, elevated expression of HDAC2 triggers a positive feedback loop of AKT phosphorylation via transcriptional modulation of phosphoinositide signaling molecules. Furthermore, 1,25(OH)2D3 inhibits the growth of HCC cells via downregulating HDAC2-mediated PTEN upregulation, and upregulating p21 (WAFI/CIP1), AKT deactivation and inhibition of the PI3K/AKT signaling pathway. HDAC2, histone deacetylase 2; CK2α, casein kinase II; HCC, hepatocellular carcinoma.
Paper: Histone deacetylase-2: A potential regulator and therapeutic target in liver disease (Review). Ya-Ru Liu, et al. Int J Mol Med. 2021 Jul;48(1):131. PMC8136123, F5
Pathway figure: Histone deacetylase-2: A potential regulator and therapeutic target in liver disease (Review)
